MNXR194236: reaction in the MetaNetX namespace

Reaction: dodecanoyl-CoA + glycine = H(+) + N-dodecanoylglycine + CoA
Mass and charge balanced.
Compounds:
- dodecanoyl-CoA (MNXM1092909; chebi:57375), C33H54N7O17P3S, charge -4, SMILES CCCCCCCCCCCC(=O)SCCNC(=O)CCNC(=O)[C@H](O)C(C)(C)COP(=O)([O-])OP(=O)([O-])OC[C@H]1O[C@@H](N2C=NC3=C2N=CN=C3N)[C@H](O)[C@@H]1OP(=O)([O-])[O-]
- glycine (MNXM29; chebi:57305), C2H5NO2, charge 0, SMILES [NH3+]CC(=O)[O-]
- H(+) (MNXM1; mnx:PROTON), H, charge 1, SMILES [H+]
- N-dodecanoylglycine (MNXM63826; chebi:142678), C14H26NO3, charge -1, SMILES CCCCCCCCCCCC(=O)NCC(=O)[O-]
- CoA (MNXM727276; chebi:57287), C21H32N7O16P3S, charge -4, SMILES CC(C)(COP(=O)([O-])OP(=O)([O-])OC[C@H]1O[C@@H](N2C=NC3=C2N=CN=C3N)[C@H](O)[C@@H]1OP(=O)([O-])[O-])[C@@H](O)C(=O)NCCC(=O)NCCS

The same reaction in each source database:
- Rhea 64256: dodecanoyl-CoA + glycine = N-dodecanoylglycine + CoA + H(+)
